Plant hormone biosynthesis: steps and enzymes across species

Class: Plant hormone biosynthesis. Curated in 3 organisms.

Members:
- Methylesterase 1 (EC 3.1.1.-), 1 protein: methyl (indol-3-yl)acetate + H2O = (indol-3-yl)acetate + methanol + H(+); methyl (-)-jasmonate + H2O = jasmonate + methanol + H(+); methyl salicylate + H2O = salicylate + methanol + H(+)
- Methylesterase 10 (EC 3.1.1.-), 1 protein: methyl (-)-jasmonate + H2O = jasmonate + methanol + H(+)
- pFDCC methylesterase MES16 (EC 3.1.1.-), 1 protein: methyl (indol-3-yl)acetate + H2O = (indol-3-yl)acetate + methanol + H(+); methyl (-)-jasmonate + H2O = jasmonate + methanol + H(+); primary fluorescent dioxobilin-type chlorophyll catabolite + H2O = O13(4)-desmethyl pFDCC + methanol + H(+)
- Methylesterase 17 (EC 3.1.1.-), 1 protein: methyl (indol-3-yl)acetate + H2O = (indol-3-yl)acetate + methanol + H(+)
- Methylesterase 18 (EC 3.1.1.-), 1 protein: methyl (indol-3-yl)acetate + H2O = (indol-3-yl)acetate + methanol + H(+)
- Methylesterase 2 (EC 3.1.1.-), 1 protein: methyl (indol-3-yl)acetate + H2O = (indol-3-yl)acetate + methanol + H(+); methyl (-)-jasmonate + H2O = jasmonate + methanol + H(+); methyl salicylate + H2O = salicylate + methanol + H(+); methyl nicotinate + H2O = nicotinate + methanol + H(+)
- Methylesterase 3 (EC 3.1.1.-), 1 protein: methyl (indol-3-yl)acetate + H2O = (indol-3-yl)acetate + methanol + H(+); methyl (-)-jasmonate + H2O = jasmonate + methanol + H(+)
- Methylesterase 4 (EC 3.1.1.-), 1 protein: methyl salicylate + H2O = salicylate + methanol + H(+)
- Methylesterase 7 (EC 3.1.1.-), 1 protein: methyl (indol-3-yl)acetate + H2O = (indol-3-yl)acetate + methanol + H(+); methyl salicylate + H2O = salicylate + methanol + H(+)
- Methylesterase 9 (EC 3.1.1.-), 1 protein: methyl (indol-3-yl)acetate + H2O = (indol-3-yl)acetate + methanol + H(+); methyl (-)-jasmonate + H2O = jasmonate + methanol + H(+); methyl salicylate + H2O = salicylate + methanol + H(+)
- Methyl jasmonate esterase 1 (EC 3.1.1.-), 1 protein: methyl (-)-jasmonate + H2O = jasmonate + methanol + H(+); methyl salicylate + H2O = salicylate + methanol + H(+)
- Salicylic acid-binding protein 2 (EC 3.1.1.-), 1 protein: methyl salicylate + H2O = salicylate + methanol + H(+)
